Candidate Homo sapiens genes, from OCR of the figure and alias matching: FAS, HK2, ACLY, IDH1, GLS, IDH2, GPT2, SDHB, MT-TA, MT-ND1, MT-ND2, MT-CYB, MT-ND6, MT-ND4, MT-ND4L, MT-CO3, MT-ATP6, MT-CO2, MT-CO1, MT-ND3, MTOR, BNIP3, MFF, OPA1, FUNDC1, PHB2, TFAM, BAX

Caption: Mitochondrial alterations induced by oncogenic mutations in nDNA and mtDNA: A comparison between normal and cancer cells. (A,B) Mitochondrial metabolic alterations due to nDNA mutations. In normal cells, glucose, glutamine, and FAs undergo complete oxidation through the TCA cycle and the ETC, generating ATP and maintaining proper ROS levels. In cancer cells, aerobic glycolysis dominates glucose metabolism, diverting glucose carbon away from the TCA cycle to fuel biosynthetic pathways. Increased glutamine anaplerosis replenishes TCA cycle intermediates, while elevated FA transport enhances acetyl-CoA supply for the TCA cycle. Impairments in ETC subunits, such as SDHB and GRIM-19, reduce ATP production and elevate ROS levels. (C,D) Alterations in OXPHOS, mtDNA copy number, and apoptosis due to mtDNA mutations. In normal cells, mtDNA-encoded genes regulate key mitochondrial functions, including metabolism, mtDNA replication, and calcium homeostasis. In cancer cells, mutations in OXPHOS subunits—such as ND1, ND2, ND4, ND4L, ND6, COX3, and ATP6/8—lead to defective OXPHOS and excessive ROS production. Mutations in the D-loop region reduce mtDNA copy number, while ATP6 mutations suppress apoptosis. (E,F) Alterations in mitochondria-associated apoptosis and mtQC due to nDNA mutations. In normal cells, calcium released from the ER into the mitochondrial matrix and BCL2 family proteins regulate apoptosis. mtQC is maintained through coordinated regulation by nuclear and mitochondrial proteins. In cancer cells, BCL-2 overexpression inhibits IP3R, reducing ER-to-mitochondria Ca2+ flux, while TP53 mutations and p53 downregulation enhance BAX suppression, collectively preventing apoptosis. Additionally, mutations in PARK2 and reduced Parkin expression impair mitophagy. Other regulators, including TFAM, Drp1, PINK1, and BNIP3, are upregulated through oncogenic transcriptional or post-translational modifications, reprogramming the mtQC process in cancer cells. GLUT1, glucose transporter 1; GK, glucokinase; HK2, hexokinases II; VDAC, voltage-dependent anion channel; G-6-P, glucose-1-phosphate; F-6-P, fructose-6-phosphate; GSP, glycogen synthesis pathway; PPP, pentose phosphate pathway; rNTP, ribonucleotide triphosphate; HBP, hexosamine biosynthesis pathway; UDP-GlcNAc, Uridine diphosphate N-acetylglucosamine; PKM1/2, pyruvate kinase M1/2; LDH, lactate dehydrogenase; PDH, pyruvate dehydrogenase; PDK, pyruvate dehydrogenase kinase; NADH, nicotinamide adenine dinucleotide; FADH2, flavin adenine dinucleotide; ETC, electron transport chain; α-KG, α-ketoglutarate; GDH, glutamate dehydrogenase; GPT2, glutamate pyruvate transaminase 2; GLS, glutaminase; IDH, isocitrate dehydrogenase; ACLY, ATP citrate lyase; FASN, fatty acid synthase; CPT1, carnitine palmitoyltransferase 1; FAs, fatty acids; FAO, fatty acids oxidation. ND, NADH dehydrogenase; CYB, cytochrome b; COX, cytochrome c oxidase; ATP6/8, ATP synthase F0 subunit 6/8; MUC, mitochondrial unspecific channel. ER, endoplasmic reticulum; IP3R, inositol 1,4,5-triphosphate receptor; MCU, mitochondrial calcium uniporter; MAM, mitochondria-associated ER membrane; MOMP, mitochondrial outer membrane permeabilization; m-TOR, mammalian/mechanistic target of rapamycin; TFAM, transcription factor A, mitochondrial; Mfn1/2, mitofusin 1/2; OPA1, optic Atrophy 1; MFF, mitochondrial fission factor; FUNDC1, FUN14 domain containing 1; PHB2, prohibitin 2; NIX, also BNIP3L, BCL2 interacting protein 3 like; LC3, also MAP1LC3A, microtubule associated protein 1 light chain 3 alpha
Paper: Mitochondria-Associated Pathways in Cancer and Precancerous Conditions: Mechanistic Insights. Ling Li, et al. Int J Mol Sci. 2025 Sep;26(17). PMC12429017, F1
Pathway figure: Mitochondrial alterations induced by oncogenic mutations in nDNA and mtDNA: A comparison between normal and cancer cells
